A human signalling or metabolic network element (an asterisk marks a variant)

## Definition
UL82 -> RB1 // E2F

## Steps
1. UL82 acts upstream of RB1.
2. RB1 has lost its interaction with E2F (E2F1, E2F2, E2F3).

## Perturbants
  K22779 (UL82)  UL82; Cytomegalovirus tegument protein pp71

## Genes
  RB1; RB transcriptional corepressor 1 (GeneID 5925)
  E2F1; E2F transcription factor 1 (GeneID 1869)
  E2F2; E2F transcription factor 2 (GeneID 1870)
  E2F3; E2F transcription factor 3 (GeneID 1871)

The network described above: HCMV pp71 to cell cycle G1/S
KEGG network element N00424, Homo sapiens
Type: Pathogen

## Network maps
  Human cytomegalovirus (HCMV) (nt06167)

## Pathways
  Human cytomegalovirus infection (hsa05163)

## Diseases
  Cytomegalovirus infection (H00368)

## References
  Cinatl J Jr et al. Oncomodulatory signals by regulatory proteins encoded by human cytomegalovirus: a novel role for viral infection in tumor progression. FEMS Microbiol Rev 28:59-77 (2004) doi:10.1016/j.femsre.2003.07.005
  Kalejta RF. Human cytomegalovirus pp71: a new viral tool to probe the mechanisms of cell cycle progression and oncogenesis controlled by the retinoblastoma family of tumor suppressors. J Cell Biochem 93:37-45 (2004) doi:10.1002/jcb.20177
  Michaelis M et al. The story of human cytomegalovirus and cancer: increasing evidence and open questions. Neoplasia 11:1-9 (2009) doi:10.1593/neo.81178
